SynGO synapse annotation of Egfr
GO-CAM causal activity model. Organism: Rattus norvegicus.
Rationale: Figure 4: proximity labeling of synaptic cleft proteins identified EGFR. Figure 5: immunofluorescence labeling of overexpressed EGFR showed partial co-localization with VGLUT1 and Bassoon in cortical neuron cultures from rat brain. Figure 5e: EGFR was also identified in western blots of synaptosome fractions prepared from adult rat brain.. Experimental description: species of the overexpressed protein is not listed, annotating against the identified protein in the proximity labeling assay. "We therefore opted to use dissociated neuron culture, rather than intact brain tissue, to allow for rapid delivery and washout of biotin-phenol, H2O2, and subsequent peroxidase quenchers. At DIV19 (19 days in vitro), our embryonic rat cortical neuron cultures displayed abundant staining of synapse markers ..." antibody: Rabbit anti-EGFR, Santa Cruz, Cat# sc-03 RRID: AB_631420

Annotated activities:
1. activity of Egfr [PMID 27565350]
   occurs in: synaptic membrane (part of glutamatergic synapse (part of cerebral cortex)) [PMID 27565350]

Gene products: Egfr